Pyrrole-2-carboxylate degradation pathway (EAWAG Biocatalysis/Biodegradation Database)

This pathway was completed by Melissa Straffon, University of Minnesota, BioC/MicE 5309.
Pyrrole-2-carboxylate (P2C) is a 5-membered N-heterocyclic compound and is an intermediate in the breakdown of collagen and hydroxyproline and possibly also tetrapyrrole ring systems such as hemes, chlorophyll, bile pigments and corrinoids. Industrially, P2C is employed in the synthesis of various pharmaceuticals. Recently the reversible activity of P2C decarboxylase has been of interest due to CO2-fixing and the green house effect. Very little if anything is known about the toxic effects of P2C. Only the first reactions (decarboxylation and oxygenation) have been shown experimentally, the remaining steps in degradation are proposed by (Hormann, K. and Andreesen, J. (1991) Archives of Microbiology. 157:43-48.), based on the presence of 2-Oxoglutarate as an intermediate metabolite.
Organisms known to start this pathway: Arthrobacter sp. Py1 (DSM 6386); Bacillus megaterium PYR2910.

Reactions in order from the starting compound:
1. pyrrole-2-carboxylate monooxygenase (EC 1.14.14.-): Pyrrole-2-carboxylate + NADH + O2 + H+ => 5-Hydroxypyrrole-2-carboxylate + NAD+ + H2O; rule bt0188: 5-unsubstituted Pyrrole derivative to 5-Hydroxy-pyrrole derivative; reference: Hormann, K., & Andreesen, J. A. (1991). A flavin-dependent oxygenase reaction initiates the degradation of pyrrole-2-carboxylate in Arthrobacter strain Py1 (DSM 6386). Archives of Microbiology, 157, 43-48.
2. pyrrole-2-carboxylate decarboxylase (EC 4.1.1.93): Pyrrole-2-carboxylate + H+ => Pyrrole + CO2; rule bt0051: 2- or 3- substituted Carboxylate to RH + CO2; reference: Omura H, Wieser M, Nagasawa T. Eur J Biochem (1998) 253(2): 480-4.
3. 5-hydroxypyrrole-2-carboxylate tautomerase (EC 5.3.2.-): 5-Hydroxypyrrole-2-carboxylate => 5-Oxo-4,5-dihydropyrrole-2-carboxylate; rule bt0189: 5-Hydroxy-pyrrole derivative to 5-Oxo-4,5-dihydro-pyrrole derivative; reference: Hormann, K., & Andreesen, J. A. (1991). A flavin-dependent oxygenase reaction initiates the degradation of pyrrole-2-carboxylate in Arthrobacter strain Py1 (DSM 6386). Archives of Microbiology, 157, 43-48.
4. 5-oxo-4,5-dihydropyrrole-2-carboxylate amidase (EC 3.5.2.-): 5-Oxo-4,5-dihydropyrrole-2-carboxylate + H2O + H2O => 2-Oxoglutarate + NH3; via [2-Amino-4-carboxybut-2-enate]; rule bt0067: secondary Amide to Carboxylate + primary Amine; rule bt0391: primary Imine to Aldehyde; reference: Hormann, K., & Andreesen, J. A. (1991). A flavin-dependent oxygenase reaction initiates the degradation of pyrrole-2-carboxylate in Arthrobacter strain Py1 (DSM 6386). Archives of Microbiology, 157, 43-48.

Text map:
       Pyrrole-2-carboxylate                      Pyrrole-2-carboxylate
    Bacillus megaterium PYR2910              Arthrobacter strain Py1 (DSM 6386)
          Serratia sp.                 Paracoccus denitrificans strain MK33 (DSM 6392)
               |                               Rhodococcus strain Sedi2
               | P2C decarboxylase                Vibrio strain YC1
               |                                          |
               v                                          |
            Pyrrole                                       | P2C monooxygenase
                                                          |
                                                          |
                                                          v
                                            5-Hydroxypyrrole-2-carboxylate
                                                          |
                                                          | 5-hydroxypyrrole-2-
                                                          | carboxylate tautomerase
                                                          |
                                                          v
                                       5-Oxo-4,5-dihydropyrrole-2-carboxylate
                                                          |
                                                          | 5-oxo-4,5-dihydropyrrole-
                                                          | 2-carboxylate amidase
                                                          |
                                                          v
                                            [2-Amino-4-carboxybut-2-enate]
                                                          |
                                                          |
                                                          |
                                                          v
                                                   2-Oxoglutarate
                                                          |
                                                          |
                                                          |
                                                          |
                                                          v
                                                    Intermediary
                                                     Metabolism
                                                       (KEGG)